CA1P biosynthesis

Organism: Arabidopsis thaliana
Source: AraCyc PMN 17

Reaction steps:
1. β-D-fructofuranose 1,6-bisphosphate => hamamelose-2^1,5-bisphosphate (RXNQT-4146)
   no enzyme is linked to this step in the database
2. hamamelose-2^1,5-bisphosphate + 2 H2O => hamamelose + 2 phosphate (RXNQT-4147)
   no enzyme is linked to this step in the database
3. hamamelose => 2-carboxy-D-arabinitol (RXNQT-4148)
   no enzyme is linked to this step in the database
4. H2O + 2-carboxy-D-arabinitol 1-phosphate => phosphate + 2-carboxy-D-arabinitol (EC 3.1.3.63; 2-CARBOXY-D-ARABINITOL-1-PHOSPHATASE-RXN)
   enzyme: 2-carboxy-D-arabinitol-1-phosphatase, encoded by AT5G22620

Genes (1): AT5G22620

Identifier: PWYQT-4433
Pathway class: Sugar Derivative Biosynthesis
References: PMID 16668153, 16669073, 11917127, 16593807, 2764899, 11848907

Summary:
General Information: 2-carboxy-D-arabinitol 1-phosphate (CA1P) limits photosynthetic CO2 assimilation at low light because it is a potent, naturally occurring inhibitor of Rubisco (ribulose-1,5-bisphosphate carboxylase/oxygenase; see Calvin-Benson-Bassham cycle). Indeed, Rubisco is only active when an essential lysine residue within the large subunit is carbamylated with CO2 followed by coordination of Mg2+ to form a ternary complex at the catalytic site [PMID 11848907]. CA1P is a naturally occurring analogue of the transition-state of the carboxylase reaction. Its tight binding to the active site of carbamylated Rubisco inhibits the enzyme's catalytic activity [PMID 16593807]. CA1P is important in the diurnal regulation of photosynthesis, particularly during periods of low irradiance or darkness. On transition from dark to light, Rubisco activase promotes the release of CA1P from the catalytic site of Rubisco, and free CA1P is rendered noninhibitory by the action of a light-activated CA1P-phosphatase. CA1P has been shown to be synthesized in a variety of plant species including Arabidopsis thaliana [PMID 16668153] but its biosynthetic pathway has only been determined by radiotracer experiments [PMID 16669073, 11917127] and no enzymes of this biosynthetic process have been characterized.
